Possible Homo sapiens genes, matched automatically to the figure's text: IGF1R, HMGB1, MTOR, PTEN, SIRT1

Caption: (A) The mTOR signaling axis integrates metabolic and epigenetic cues to regulate trained versus tolerized innate immune states. This diagram illustrates the central role of the mechanistic target of rapamycin (mTOR) in determining whether innate immune cells adopt a trained or tolerized phenotype following DAMP stimulation. Upstream activators such as oxLDL engages CD36/TLR4 and enhances IGF1R signaling via mevalonate (“mevalon”) accumulation, leading to PI3K–AKT–mTOR activation. Dectin-1, often engaged by fungal β-glucan and possibly some DAMPs, also activates mTOR via Syk and downstream AKT. Downstream of mTOR, activation of HIF-1α, glycolysis, and histone acetylation/methylation (e.g., H3K4me3, H3K27ac) leads to enhanced inflammatory gene transcription and the trained immunity phenotype. Various negative feedback and inhibitory loops exist; for example, in tolerized states, AMPK, SIRT1, and STING/autophagy pathways are activated by cellular stress, energy depletion, or chronic DAMP signaling (e.g., high-dose HMGB1 or mtDNA), which suppress mTOR activity. (B) Key inhibitory nodes are activated, such as AMPK and PTEN, which directly suppress mTOR activity, and SIRT1, are activated that are negative regulators that promote a tolerogenic program. In parallel, mitochondrial DNA (mtDNA) release during cellular stress activates STING and related pathways, which further inhibit mTOR through mitochondrial training-induced genes (MTING) and enhance autophagy. Together, these processes reinforce a feedback loop of autophagy-driven mTOR repression, leading to sustained immune tolerance and reduced inflammatory responsiveness. This promotes oxidative metabolism, histone deacetylation or repression, and reduced cytokine expression, resulting in immune tolerance. Created with BioRender.com
Paper: DAMP-driven trained immunity: metabolic and epigenetic reprogramming in critical illness and chronic inflammation. Han G. Kim, et al. Front Immunol. 2025 Nov 24;16(NA). PMC12682684, F7
Pathway figure: The mTOR signaling axis integrates metabolic and epigenetic cues to regulate trained versus tolerized innate immune states
